clavatol biosynthetic gene cluster (FunBGCs FBGC00137)

Organism: Penicillium crustosum PRB-2
Core enzymes: NR-PKS, HR-PKS

Genes, in cluster order
- claD (QBK15042.1; 338 aa, -): 2OG-Fe(II)-dependent dioxygenase ClaD
- claE (QBK15043.1; 265 aa, +): esterase ClaE
- claF (QBK15044.1; 2587 aa, +): polyketide synthase ClaF
- claG (QBK15045.1; 743 aa, -): ABC transporter ClaG
- claH (QBK15046.1; 308 aa, -): hydrolase ClaH
- claI (QBK15047.1; 2346 aa, -): polyketide synthase ClaI
- claJ (QBK15048.1; 438 aa, -): cytochrome P450 monooxygenase ClaJ

References: PMID 30811183, doi:10.1021/jacs.9b00110